Left side:
- N(tele)-methylhistamine [Nτ-methylhistaminium]: CHEBI:58600; formula C6H12N3, charge 1; SMILES Cn1cnc(CC[NH3+])c1
- O2 [dioxygen]: CHEBI:15379; formula O2, charge 0; SMILES O=O
- H2O [water]: CHEBI:15377; formula H2O, charge 0; SMILES O
Right side:
- 1-methylimidazole-4-acetaldehyde: CHEBI:28104; formula C6H8N2O, charge 0; SMILES Cn1cnc(CC=O)c1
- H2O2 [hydrogen peroxide]: CHEBI:16240; formula H2O2, charge 0; SMILES OO
- NH4(+) [ammonium]: CHEBI:28938; formula H4N, charge 1; SMILES [NH4+]
Reaction SMILES (left to right): CN1C=NC(CC[NH3+])=C1.O=O.[H]O[H]>>CN1C=NC(CC=O)=C1.[H]OO[H].[H][N+]([H])([H])[H]
Status: approved, chemically balanced.

Enzymes curated in Swiss-Prot (4 proteins, 4 organisms):
- Homo sapiens (Human): AOC1, Diamine oxidase [copper-containing] (P19801; physiological direction left-to-right; experimental; PMID:12072962)
- Mus musculus (Mouse): Aoc1, Diamine oxidase [copper-containing] (Q8JZQ5; physiological direction left-to-right; by similarity)
- Rattus norvegicus (Rat): Aoc1, Diamine oxidase [copper-containing] (P36633; physiological direction left-to-right; by similarity)
- Sus scrofa (Pig): AOC1, Diamine oxidase [copper-containing] (Q9TRC7; physiological direction left-to-right; by similarity)

Literature: PMID:12072962

These participants make up RHEA:78367: N(tele)-methylhistamine + O2 + H2O = 1-methylimidazole-4-acetaldehyde + H2O2 + NH4(+)
Gene Ontology function: GO:0008131 primary methylamine oxidase activity
Cross-references: Reactome R-HSA-9970023.1; KEGG R04674
Specific form of: a primary methyl amine + O2 + H2O = an aldehyde + H2O2 + NH4(+) (RHEA:16153)
